hsa-miR-6728-5p
Homo sapiens, miRTarBase

Content: experimentally tested microRNA to target interactions; genes are those of the organism named

Weak evidence from HITS-CLIP, PMID 19536157 (1):
TOP2B

Weak evidence from HITS-CLIP, PMID 23313552 (11):
TMED2, SUGP1, NSD1, DNAL1, ZNF7, ABHD14A-ACY1, WFDC6, LINC00598, BRI3BP, ACY1, MICA

Weak evidence from HITS-CLIP, PMID 23824327 (9):
CALHM5 DARS1 GALNT10 PDF SCO1 SHE STAG1 UBE2F WASF2

Weak evidence from HITS-CLIP, PMID 27418678 (5):
ZNF257 LDB1 CLSPN GRIK2 SLC44A4

Weak evidence from PAR-CLIP, PMID 20371350 (8):
NUCLEOLIN, POLDIP2, GOLGA4, MTRNR2L1, BACH1, IGFBP5, PRDM6, L2HGDH

Weak evidence from PAR-CLIP, PMID 21572407 (4):
- EMB (embigin)
- RB1 (RB transcriptional corepressor 1)
- TMEM245 (transmembrane protein 245)
- ZKSCAN8 (zinc finger with KRAB and SCAN domains 8)

Weak evidence from PAR-CLIP, PMID 22012620 (2):
PACS1, CLOCK

Weak evidence from PAR-CLIP, PMID 23446348 (20):
- CACYBP (calcyclin binding protein)
- CHST6 (carbohydrate sulfotransferase 6)
- COX19 (cytochrome c oxidase assembly factor COX19)
- GLRX (glutaredoxin)
- GLUL (glutamate-ammonia ligase)
- H2AC13 (H2A clustered histone 13)
- H2BC7 (H2B clustered histone 7)
- IRF2 (interferon regulatory factor 2)
- IVD (isovaleryl-CoA dehydrogenase)
- KCTD21 (potassium channel tetramerization domain containing 21)
- KIF1C (kinesin family member 1C)
- LMTK2 (lemur tail kinase 2)
- LRRC55 (leucine rich repeat containing 55)
- MINDY2 (MINDY lysine 48 deubiquitinase 2)
- PRPF4 (pre-mRNA splicing tri-snRNP complex factor PRPF4)
- RAB9A (RAB9A, member RAS oncogene family)
- SLC16A13 (solute carrier family 16 member 13)
- SLC2A3 (solute carrier family 2 member 3)
- SP110 (SP110 nuclear body protein)
- ZFP14 (ZFP14 zinc finger protein)

Weak evidence from PAR-CLIP, PMID 23592263 (16):
BRPF1, ZNF460, H4C14, C19orf53, CDC25B, PCCB, HIC2, STMN1, SLC7A5, PEX10, STAU1, H4C15, LMBR1L, CALM3, SPRY4, DCAF8

Weak evidence from PAR-CLIP, PMID 24398324 (1):
- ORC4 (origin recognition complex subunit 4)

Weak evidence from PAR-CLIP, PMID 26701625 (5):
EMC10 ILF3 PRRC2B SEC24C YWHAZ

Weak evidence from PAR-CLIP, PMID 27292025 (1):
STX1B
